Pathway: isopentenyl diphosphate biosynthesis via DXP pathway
Organism: Paracoccus denitrificans (strain Pd 1222)

Class: Isoprenoid biosynthesis

Sub-pathway: isopentenyl diphosphate from 1-deoxy-D-xylulose 5-phosphate
Step 1 of 6: 1-deoxy-D-xylulose 5-phosphate reductoisomerase, gene dxr (Pden_3997), UniProt A1B969, EC 1.1.1.267
  1-deoxy-D-xylulose 5-phosphate + NADPH + H(+) => 2-C-methyl-D-erythritol 4-phosphate + NADP(+) [RHEA:13717]
  Cofactors: Mg(2+), Mn(2+)
  Evidence for the pathway: by sequence model
Step 2 of 6: Bifunctional enzyme IspD/IspF, gene ispDF (Pden_3667), UniProt A1B890, EC 2.7.7.60, 4.6.1.12
  2-C-methyl-D-erythritol 4-phosphate + CTP + H(+) = 4-CDP-2-C-methyl-D-erythritol + diphosphate [RHEA:13429]
  4-CDP-2-C-methyl-D-erythritol 2-phosphate = 2-C-methyl-D-erythritol 2,4-cyclic diphosphate + CMP [RHEA:23864]
  Cofactors: a divalent metal cation
  Evidence for the pathway: by sequence model
Step 3 of 6: 4-diphosphocytidyl-2-C-methyl-D-erythritol kinase, gene ispE (Pden_0423), UniProt A1AZ43, EC 2.7.1.148
  4-CDP-2-C-methyl-D-erythritol + ATP = 4-CDP-2-C-methyl-D-erythritol 2-phosphate + ADP + H(+) [RHEA:18437]
  Evidence for the pathway: by sequence model
Step 4 of 6: Bifunctional enzyme IspD/IspF, gene ispDF (Pden_3667), UniProt A1B890, EC 2.7.7.60, 4.6.1.12
  2-C-methyl-D-erythritol 4-phosphate + CTP + H(+) = 4-CDP-2-C-methyl-D-erythritol + diphosphate [RHEA:13429]
  4-CDP-2-C-methyl-D-erythritol 2-phosphate = 2-C-methyl-D-erythritol 2,4-cyclic diphosphate + CMP [RHEA:23864]
  Cofactors: a divalent metal cation
  Evidence for the pathway: by sequence model
Step 5 of 6: 4-hydroxy-3-methylbut-2-en-1-yl diphosphate synthase (flavodoxin), gene ispG (Pden_1820), UniProt A1B323, EC 1.17.7.3
  (2E)-4-hydroxy-3-methylbut-2-enyl diphosphate + oxidized [flavodoxin] + H2O + 2 H(+) = 2-C-methyl-D-erythritol 2,4-cyclic diphosphate + reduced [flavodoxin] [RHEA:43604]
  Cofactors: [4Fe-4S] cluster
  Evidence for the pathway: by sequence model
Step 6 of 6: 4-hydroxy-3-methylbut-2-enyl diphosphate reductase, gene ispH (Pden_3619), UniProt A1B842, EC 1.17.7.4
  isopentenyl diphosphate + 2 oxidized [2Fe-2S]-[ferredoxin] + H2O = (2E)-4-hydroxy-3-methylbut-2-enyl diphosphate + 2 reduced [2Fe-2S]-[ferredoxin] + 2 H(+) [RHEA:24488]
  dimethylallyl diphosphate + 2 oxidized [2Fe-2S]-[ferredoxin] + H2O = (2E)-4-hydroxy-3-methylbut-2-enyl diphosphate + 2 reduced [2Fe-2S]-[ferredoxin] + 2 H(+) [RHEA:24825]
  Cofactors: [4Fe-4S] cluster
  Evidence for the pathway: by sequence model
